Pum1 (MGI:MGI:1931749)
GO-CAM causal activity model. Organism: Mus musculus.

Annotated activities:
- Pum1 acts causally upstream of or within post-transcriptional regulation of gene expression [PMID 25100735]